A mathematical model

Component Membrane
  values: V_m = -69.6785 voltage units, C_m = 17 capacitance units, I_stim = 0 current units, T_start = 0 time units
  V_coor = {0 if time < T_start; otherwise 1}
  d(V_m)/dtime = (-V_coor) * (I_Na + I_Ca + I_BK - I_stim) / C_m
Component d_Na
  values: tau_d_Na = 6.67 time units, d_Na = 0
  d_inf_Na = 1 / (1 + exp((V_m + 7) / (-5)))
  d(d_Na)/dtime = V_coor * (d_inf_Na - d_Na) / tau_d_Na
Component f_Na
  values: tau_f_Na = 73.33 time units, f_Na = 0.9997
  f_inf_Na = 1 / (1 + exp((V_m + 37.4) / 4))
  d(f_Na)/dtime = V_coor * (f_inf_Na - f_Na) / tau_f_Na
Component i_Na
  values: E_Na = 80 voltage units, G_Na = 8 conductance units
  I_Na = G_Na * f_Na * d_Na * (V_m - E_Na)
Component d_BK
  d_BK = 1 / (1 + exp(V_m / (-17) - 2 * ln(Ca_c / 0.001)))
Component i_BK
  values: E_K = -72 voltage units, G_max_BK = 1.2 conductance units
  I_BK = G_max_BK * d_BK * (V_m - E_K)
Component i_Ca
  values: E_Ca = -20 voltage units, G_MCa = 4 conductance units, q = 4, k_Ca = 0.94 millimolar
  G_Ca = G_MCa * Ca_c^q / (k_Ca^q + Ca_c^q)
  I_Ca = G_Ca * (V_m - E_Ca)
Component intracellular_Ca
  values: Ca_c = 0.3247 millimolar, Ca_s = 2.2197 millimolar, IP_3 = 0.3281 millimolar, V_0 = 0.00033 millimolar per time units, V_1 = 0.0003399 per time units, V_M2 = 0.005 millimolar per time units, n = 2, k_2 = 1 millimolar, V_M3 = 0.296 millimolar per time units, w = 4, k_a = 0.9 millimolar, m = 4, k_r = 2 millimolar, o = 4, k_p = 0.65 millimolar, k_f = 9e-05 per time units, K = 0.00099 per time units, beta = 0.0004 millimolar per time units, eta = 0.0698 per time units, V_M4 = 0.00075 millimolar per time units, k_4 = 0.5 millimolar, u = 4, P_MV = 0.05 millimolar per time units, k_v = -68 voltage units, r = 8
  V_in = V_0 + V_1 * IP_3
  V_2 = V_M2 * Ca_c^n / (k_2^n + Ca_c^n)
  V_3 = V_M3 * Ca_c^w / (k_a^w + Ca_c^w) * Ca_s^m / (k_r^m + Ca_s^m) * IP_3^o / (k_p^o + IP_3^o)
  d(IP_3)/dtime = V_coor * (beta - eta * IP_3 - V_M4 * IP_3^u / (k_4^u + IP_3^u) + P_MV * (1 - V_m^r / (k_v^r + V_m^r)))
  d(Ca_s)/dtime = V_coor * (V_2 - V_3 - k_f * Ca_s)
  d(Ca_c)/dtime = V_coor * (V_in - V_2 + V_3 + k_f * Ca_s - K * Ca_c)

This is A Single Cell Mathematical Model of the Ion Currents Underlying Sinoatrial Node Pacemaker Activity (CellML model, repository louis-cf-lin/GI-mathematical-modelling).

Publication: PMID 8869126

This CellML model runs in COR and OpenCell to recreate the published results. The units have been checked and they are consistent.
ABSTRACT: The ionic currents underlying autorhythmicity of the mammalian sinoatrial node and their wider contribution to each phase of the action potential have been investigated in this study using a new single cell mathematical model. The new model provides a review and update of existing formulations of sinoatrial node membrane currents, derived from a wide range of electrophysiological data available in the literature. Simulations of spontaneous activity suggest that the dominant mechanism underlying pacemaker depolarisation is the inward background Na+ current, ib,Na. In contrast to previous models, the decay of the delayed rectifying K+ current, iK, was insignificant during this phase. Despite the presence of a pseudo-outward background current throughout the pacemaker range of potentials (Na-K pump+leak currents), the hyperpolarisation-activated current i(f) was not essential to pacemaker activity. A closer inspection of the current-voltage characteristics of the model revealed that the "instantaneous" time-independent current was inward for holding potentials in the pacemaker range, which rapidly became outward within 2 ms due to the inactivation of the L-type Ca2+ current, iCa,L. This suggests that reports in the literature in which the net background current is outward throughout the pacemaker range of potentials may be exaggerated. The magnitudes of the action potential overshoot and the maximum diastolic potential were determined largely by the reversal potentials of iCa,L and iK respectively. The action potential was sustained by the incomplete deactivation of iCa,L and the Na-Ca exchanger, iNaCa. Despite the incorporation of "square-root" activation by [K]o of all K+ currents, the model was unable to correctly simulate the response to elevated [K]o.
The original paper reference is cited below:
Ion Currents Underlying Sinoatrial Node Pacemaker Activity: A New Single Cell Mathematical Model, Socrates Dokos, Branko Celler, and Nigel Lovell, 1996, Theoretical Journal of Biology , 181, 245-272. PubMed ID: 8869126